Data on one enzyme class from the literature (BRENDA) (part 8 of 11)
Reaction: cyclobutadipyrimidine (in DNA) = 2 pyrimidine residues (in DNA)
Substrates and products in Homo sapiens: cyclobutadipyrimidine in DNA -> pyrimidine residues in DNA [Sutherland 1981, Werbin 1977a, Sutherland 1974a, Sutherland 1974b]; Cry2 protein binds to ssDNA with high affinity [Mueller 2009]
Source tissue in Homo sapiens: leukocyte [Werbin 1977a, Sutherland 1974b]; cell culture [Sutherland 1974a]; leukocyte (the enzyme is concentrated in the phagocytotic monocytes and polymorphonuclear cells) [Sutherland 1974a]; lymphocytes, erythrocytes, spleen, and serum contain little if any enzyme activity [Sutherland 1974a]
Molecular weight in Homo sapiens: 40000 Da (gel filtration) [Sutherland 1981, Sutherland 1974b]
pH optimum in Homo sapiens: 7.2 [Sutherland 1981, Sutherland 1974b]
pH range in Homo sapiens: 6.8-8.1 (pH 6.8: 49% of maximal activity, pH 8.1: about 29% of maximal activity) [Sutherland 1974b]
Stability in Homo sapiens: treatment of the enzyme with 10 mg trypsin for 1 and 5 min at 34°C decreases enzyme activity to 85% and 59% of its original activity [Sutherland 1974b]
Application in Homo sapiens: analysis (the enzyme is of primary biological interest as an analytical tool) [Sutherland 1974b]
Natural substrates and products in Trichoderma atroviride: cyclobutadipyrimidine (in DNA) -> 2 pyrimidine residues (in DNA) [Vechtomova 2020]
Cofactors in Trichoderma atroviride: FAD [Vechtomova 2020]
Function in Trichoderma atroviride: physiological function (the enzyme repairs DNA damage caused by UV-B radiation by exposure to UV-A/blue light simultaneously or subsequently) [Vechtomova 2020]
Source tissue in Trichoderma atroviride: phr1 mRNA expression is rapidly induced by blue and UVA light [Berrocal-Tito 2007]; the 2-kb 5 upstream region of phr1, with putative light-regulated elements, confers blue light regulation on a reporter gene. It is suggested that PHR1 regulate its expression in a light-dependent manner [Berrocal-Tito 2007]
Variants in Trichoderma atroviride: deletion of phr1 gene abolishes photoreactivation of UVC (200 to 280 nm)-inhibited spores [Berrocal-Tito 2007]; to assess phr1 photosensory function, fluence response curves of the light-regulated promoter are tested in null mutant (deltaphr1) strains. Photoinduction of the phr1 promoter in deltaphr1 strains are more than 5fold more sensitive to light than that in the wild type, whereas in PHR1-overexpressing lines the sensitivity to light increases about 2fold [Berrocal-Tito 2007]
Cloning in Trichoderma atroviride: cloned in Escherichia coli [Berrocal-Tito 2007]
Reaction and mechanism in Colwellia psychrerythraea: cyclobutadipyrimidine (in DNA) = 2 pyrimidine residues (in DNA) (reaction mechanism) [Munshi 2017]
Natural substrates and products in Colwellia psychrerythraea: cyclobutadipyrimidine (in DNA) -> 2 pyrimidine residues (in DNA) [Munshi 2017]
Substrates and products in Colwellia psychrerythraea: CpPL is fully competent to bind and base flip CPDs, and to repair them when exposed to blue light. rCpPL recognizes and flips out a CPD into its active site, base flipping of the CPD by photolyase is accompanied by a large distortion of the local structure of the DNA duplex around the lesion, including the loss of DNA base stacking. 2-Ap base-flipping assay, overview. Thermodynamically, the apparent lack of rigidity of the chains forming the active site would impart a high degree of conformational entropy to the active site of CpPL [Munshi 2017]
Cofactors in Colwellia psychrerythraea: FAD (involved in catalysis, cold-adapted DNA photolyase binds a catalytic flavin adenine dinucleotide (FAD) cofactor noncovalently. UV/Vis and fluorescence spectroscopy reveal that the FAD-binding site in this psychrophilic protein is unique compared to meso/thermophilic PLs. FAD-binding pocket of the CpPL model, overview) [Munshi 2017]; methenyltetrahydrofolate (MTHF, the molecule is bound as an antenna molecule and found in substoichiometric amounts) [Munshi 2017]; recombinant CpPL (rCpPL) binds two different second cofactor molecules, flavin mononucleotide (FMN) when overexpressed and purified from Escherichia coli BL21(DE3) inclusion bodies, and a folate (possibly MTHF) when overexpressed and purified from Escherichia coli Arctic Express (DE3) cells as a His6-tagged protein or in strain BL21-DE3 cells as a maltose-binding-protein fusion protein. CpPL might be somewhat promiscuous in antenna cofactor binding [Munshi 2017]
Function in Colwellia psychrerythraea: homology analysis of PL protein structures spanning 70°C in growth temperature supports the data that the structure of cold-adapted DNA photolyase CpPL is quite different from warm-adapted DNA photolyases. Homology modeling of CpPL using CPD-PL from Sulfolobus tokodaii (StPL, 2E0I. PDB, chain A) as a template [Munshi 2017]
Subunits in Colwellia psychrerythraea: predicted three-dimensional structure of CpPL [Munshi 2017]
Cloning in Colwellia psychrerythraea: recombinant expression of CpPL in Escherichia coli BL21(DE3) in inclusion bodies, as His6-tagged protein in Escherichia coli Arctic Express (DE3) cells, and as MBP-fusion protein in Escherichia coli strain BL21. Recombinant CpPL (rCpPL) binds two different second cofactor molecules, flavin mononucleotide (FMN) when overexpressed and purified from Escherichia coli BL21 (DE3) inclusion bodies, and a folate (possibly MTHF) when overexpressed and purified from Escherichia coli Arctic Express (DE3) cells as a His6-tagged protein or in strain BL21(DE3) cells as a MBP-fusion protein [Munshi 2017]
Purification in Colwellia psychrerythraea: recombinant His6-tagged enzyme CpPL from Escherichia coli strain Arctic Express (DE3) by nickel affinity chromatography, and MBP-fusion CpPL from Escherichia coli strain Arctic Express (DE3) by amylose affinity chromatography [Munshi 2017]
Reaction and mechanism in Cyanidioschyzon merolae: cyclobutadipyrimidine (in DNA) = 2 pyrimidine residues (in DNA) (reaction mechanisms of CPD DNA photolyase and cytochrome DASH, detailed overview) [Kavakli 2017]
Natural substrates and products in Cyanidioschyzon merolae: cyclobutadipyrimidine (in DNA) -> 2 pyrimidine residues (in DNA) [Kavakli 2017]
Substrates and products in Cyanidioschyzon merolae: cyclobutadipyrimidine (in DNA) -> 2 pyrimidine residues (in DNA) (the pyrimidine dimer is flipped out from the DNA helix into the central cavity, thereby coming within van der Waals contact distance of the FAD molecule. This central pocket is lined on one side with hydrophobic residues and with polar residues on the other, thus matching the asymmetric polarity of the thymidine dimer) [Kavakli 2017]
Cofactors in Cyanidioschyzon merolae: 5,10-methenyltetrahydrofolate [Kavakli 2017]; FAD [Kavakli 2017]
Function in Cyanidioschyzon merolae: evolution (the enzyme belongs to the photolyase/cryptochrome family of proteins, phylogenetic tree of the cryptochrome/photolyase family (CPF), unrooted phylogenetic tree. The cryptochrome/photolyase family (CPF) includes photoreceptors that perform different functions in different organisms. The class of the CPF known as CRY-DASHs is found in algae, bacteria, plants and animals. CRY-DASH proteins have photolyase activity. Because they specifically repair CPD photoproducts in single-stranded DNA (ssDNA) rather than double-stranded DNA (dsDNA), they are designated as ssDNA photolyases) [Kavakli 2017]; physiological function (CRY-DASH proteins have photolyase activity, photolyases repair Pyr<>Pyr dimers. Photolyases repair ultraviolet-induced DNA damage by a process known as photoreactivation using photons absorbed from the blue end of the light spectrum. Consistent with their role in global gene regulation, cryptochrome genes (CmPHR2, CmPHR3 and CmPHR7) are differentially regulated, suggesting that they have a potential role in light-dependent transcriptional regulation in Cyanidioschyzon merolae) [Kavakli 2017]
Cloning in Cyanidioschyzon merolae: DNA and amino acid sequence determination and analysis, seven genes displaying homology to the CPF in Cyanidioschyzon merolae, an extremophilic microalga. Characterization of these seven putative CPF members identifies three genes encoding CRY-DASHs, accordingly named as CmPHR2, CmPHR5 and CmPHR6 [Kavakli 2017]
Natural substrates and products in Neurospora crassa: cyclobutadipyrimidine (in DNA) -> 2 pyrimidine residues (in DNA) [Vechtomova 2020]
Substrates and products in Neurospora crassa: cyclobutadipyrimidine in DNA -> pyrimidine residues in DNA [Eker 1994]
Cofactors in Neurospora crassa: FAD [Vechtomova 2020]
Activators (+) in Neurospora crassa: 5,10-methenyltetrahydrofolic acid (the enzyme contains 5,10-methenyltetrahydrofolic acid) [Eker 1994]
Function in Neurospora crassa: physiological function (the enzyme repairs DNA damage caused by UV-B radiation by exposure to UV-A/blue light simultaneously or subsequently) [Vechtomova 2020]
Subunits in Neurospora crassa: x * 66000, SDS-PAGE [Eker 1994]
Molecular weight in Neurospora crassa: 66000 Da (x * 66000, SDS-PAGE) [Eker 1994]
Cloning in Neurospora crassa: expression in Escherichia coli [Eker 1994]
Natural substrates and products in Xiphophorus couchianus / Xiphophorus maculatus: cyclobutadipyrimidine (in DNA) -> 2 pyrimidine residues (in DNA) [Walter 2014]
Function in Xiphophorus couchianus / Xiphophorus maculatus: physiological function (UVB-induced DNA lesions in Xiphophorus fishes are thought to primarily be repaired via light dependent CPD and 6-4PP specific photolyases, cf. EC 4.1.99.13) [Walter 2014]
Expression in Xiphophorus couchianus / Xiphophorus maculatus: up-regulated (photolyase gene expression patterns before and after exposure to fluorescent light in Xiphophorus maculatus, Xiphophorus couchianus, and for F1 interspecies hybrids produced from crossing these two parental lines (Xiphophorus maculatus Jp 163 B × Xiphophorus couchianus). Fluorescent light induction of CPD photolyase in skin) [Walter 2014]
Source tissue in Xiphophorus couchianus / Xiphophorus maculatus: brain [Walter 2014]; eye [Walter 2014]; gill [Walter 2014]; heart [Walter 2014]; liver [Walter 2014]; tissue expression pattern, overview. The F1 interspecies hybrid exhibits much higher basal transcription levels of CPD photolyase then either parental line in light responsive organs (about 30fold in skin and about 4fold in eyes). For other organs, the F1 interspecies hybrid exhibits higher basal expression of CPD photolyase than either parental line in gill and heart, while showing basal levels similar to the Xiphophorus maculatus in brain (about 2.5fold above Xiphophorus couchianus) and basal levels similar to Xiphophorus couchianus for testis and liver (9.4 and 7.7fold above Xiphophorus maculatus, respectively) [Walter 2014]; skin (fluorescent light induction of CPD photolyase in skin) [Walter 2014]; testis (testis exhibits very high basal expression values in the F1 interspecies hybrid for CPD photolyase, about 9.4fold higher than liver) [Walter 2014]
Cloning in Xiphophorus couchianus / Xiphophorus maculatus: DNA and amino acid sequence determination and analysis, sequence comparisons and phylogenetic analysis, quantitative real-time PCR enzyme expression analysis [Walter 2014]
Natural substrates and products in Vibrio parahaemolyticus RIMD 2210633: cyclobutadipyrimidine (in DNA) -> 2 pyrimidine residues (in DNA) [Su 2015]
Substrates and products in Vibrio parahaemolyticus RIMD 2210633: usage of salmon sperm DNA with introduced CPDs (UVC-irradiation) as assay substrate [Su 2015]
Cofactors in Vibrio parahaemolyticus RIMD 2210633: FAD [Su 2015]
Function in Vibrio parahaemolyticus RIMD 2210633: evolution (the enzyme belongs to the cryptochrome/photolyase family (CPF)) [Su 2015]; physiological function (UV-induced lesions can be repaired by enzymes called photolyases. DNA photolyases use blue/near-UV light to remove these lesions using a process referred to as photoreactivation. CPD photolyases specifically repair CPD lesions in DNA) [Su 2015]
Expression in Vibrio parahaemolyticus RIMD 2210633: up-regulated (the VPA1471 gene expression level increases during UVA illumination following UVC irradiation) [Su 2015]
Subunits in Vibrio parahaemolyticus RIMD 2210633: x * 57000, recombinant His6-tagged enzyme, SDS-PAGE [Su 2015]
Cloning in Vibrio parahaemolyticus RIMD 2210633: gene VPA1471 or phr, DNA and amino acid sequence determination and analysis, quantitative real-time PCR expression analysis, functional recombinant expression of His6-tagged enzyme in Escherichia coli from pET-30a vector [Su 2015]
Purification in Vibrio parahaemolyticus RIMD 2210633: recombinant His6-tagged enzyme from Escherichia coli [Su 2015]
Reaction and mechanism in Methanothermobacter thermautotrophicus: cyclobutadipyrimidine (in DNA) = 2 pyrimidine residues (in DNA) (mechanism) [Sancar 1990]
Natural substrates and products in Methanothermobacter thermautotrophicus: cyclobutadipyrimidine (in DNA) -> 2 pyrimidine residues (in DNA) [Vechtomova 2020]
Substrates and products in Methanothermobacter thermautotrophicus: cyclobutadipyrimidine in DNA -> pyrimidine residues in DNA [Kiener 1989, Sancar 1990]
Cofactors in Methanothermobacter thermautotrophicus: 8-hydroxy-5-deazaflavin (cofactor) [Kiener 1989]; FAD [Vechtomova 2020]
Function in Methanothermobacter thermautotrophicus: physiological function (the enzyme repairs DNA damage caused by UV-B radiation by exposure to UV-A/blue light simultaneously or subsequently) [Vechtomova 2020]
Subunits in Methanothermobacter thermautotrophicus: x * 55000-60000, SDS-PAGE [Kiener 1989, Sancar 1990]
Reaction and mechanism in Halobacterium salinarum: cyclobutadipyrimidine (in DNA) = 2 pyrimidine residues (in DNA) (mechanism) [Sancar 1990]
Natural substrates and products in Halobacterium salinarum: cyclobutadipyrimidine (in DNA) -> 2 pyrimidine residues (in DNA) [Vechtomova 2020]
Substrates and products in Halobacterium salinarum: cyclobutadipyrimidine in DNA -> pyrimidine residues in DNA [Sancar 1990]
Cofactors in Halobacterium salinarum: FAD [Vechtomova 2020]
Function in Halobacterium salinarum: physiological function (the enzyme repairs DNA damage caused by UV-B radiation by exposure to UV-A/blue light simultaneously or subsequently) [Vechtomova 2020]
Subunits in Halobacterium salinarum: x * 53065, calculation from nucleotide sequence [Sancar 1990]
Molecular weight in Halobacterium salinarum: 53065 Da (x * 53065, calculation from nucleotide sequence) [Sancar 1990]
Substrates and products in Zea mays: cyclobutadipyrimidine in DNA -> pyrimidine residues in DNA [Werbin 1977a]
Function in Zea mays: physiological function (in plants, CPD photolyase activity is a crucial factor for determining UVB sensitivity) [Teranishi 2013]
Source tissue in Zea mays: pollen [Werbin 1977a]; leaf [Teranishi 2013]
Post-translational modification in Zea mays: no phosphoprotein [Teranishi 2013]
Subunits in Zea mays: x * 54000, unphosphorylated enzyme, SDS-PAGE [Teranishi 2013]
Molecular weight in Zea mays: 54000 Da (x * 54000, unphosphorylated enzyme, SDS-PAGE) [Teranishi 2013]
Purification in Zea mays: native enzyme from leaves, purification under dim red light, by UV-damaged DNA affinity batch method and dialysis [Teranishi 2013]
Substrates and products in Spinacia oleracea: cyclobutadipyrimidine in salmon sperm DNA -> 2 pyrimidine residues in salmon sperm DNA (high activity) [Hada 2000a]
Localisation in Spinacia oleracea: no activity in chloroplasts [Hada 2000a]
Source tissue in Spinacia oleracea: leaf [Hada 2000a]; flower (highly expressed under conditions of 14-h light and 10-h dark cycle, both in male and in female plants) [Yoshihara 2005]; leaf (highly expressed under conditions of 14-h light and 10-h dark cycle, both in male and in female plants) [Yoshihara 2005]; root (low expression) [Yoshihara 2005]
Cloning in Spinacia oleracea: when a photolyase-deficient Escherichia coli strain is transformed with the cDNA, photoactivation activity is partially restored [Yoshihara 2005]
Substrates and products in Scenedesmus acutus: cyclobutadipyrimidine in DNA -> pyrimidine residues in DNA [Eker 1988, Sancar 1990]
Cofactors in Scenedesmus acutus: 5-deazaflavin (prosthetic group) [Eker 1988]; flavin (prosthetic group) [Eker 1988]
Subunits in Scenedesmus acutus: x * 55000-57000, SDS-PAGE [Eker 1988]; x * 56000 [Sancar 1990]
Molecular weight in Scenedesmus acutus: 56000 Da (x * 56000) [Sancar 1990]
pH optimum in Scenedesmus acutus: 7.3 [Eker 1988]
pH range in Scenedesmus acutus: 6-8.6 (pH 6.0: 45% of maximal activity, pH 8.6: about 35% of maximal activity) [Eker 1988]
Thermal stability in Scenedesmus acutus: 50 °C (rapid loss of activity) [Eker 1988]
Stability in Scenedesmus acutus: incubation with chymotrypsin or proteinase A rapidly destroys activity [Eker 1988]
Cofactors in Acinetobacter sp.: 5,10-methenyltetrahydrofolate (FAD and 5,10-methenyltetrahydrofolate act as chromophore and antenna molecules, respectively) [Albarracin 2014]; FAD (FAD and 5,10-methenyltetrahydrofolate act as chromophore and antenna molecules, respectively. The Ver3 chromophore always remains partly (including the semiquinone state) or fully reduced under all experimental conditions tested) [Albarracin 2014]
Function in Acinetobacter sp.: evolution (phylogenetic analysis and tree, overview) [Albarracin 2014]
Subunits in Acinetobacter sp.: monomer (1 * 54700-60000, recombinant His-tagged enzyme, SDS-PAGE and sequence calculation) [Albarracin 2014]
Molecular weight in Acinetobacter sp.: 60000 Da (about, recombinant His-tagged enzyme, gel filtration and mass spectrometry) [Albarracin 2014]
Cloning in Acinetobacter sp.: gene CL42_09140, DNA and amino acid equence determination and analysis, phylogenetic analysis and tree, recombinant overexpression of His-tagged enzyme in Escherichia coli strain BL21(DE3), expression of the enzyme Ver3Phr in and functional complementation of an Escherichia coli strain KY1225 deficient in photolyase [Albarracin 2014]
Purification in Acinetobacter sp.: recombinant His-tagged enzyme from Escherichia coli strain BL21(DE3) by nickel affinity chromatography, ultrafiltration, and gel filtration [Albarracin 2014]
Natural substrates and products in Tetranychus urticae: cyclobutadipyrimidine (in DNA) -> 2 pyrimidine residues (in DNA) [Murata 2017]
Function in Tetranychus urticae: physiological function (ambient ultraviolet B (UVB) radiation induces lethal effects in the two-spotted spider mite Tetranychus urticae, whereas photoreactivation by irradiation with ultraviolet A and visible light (VIS) plays an important role to increase survival of mites irradiated by UVB. DNA lesions, cyclobutane pyrimidine dimers (CPDs), photoproducts linearly increase with the UVB dose. The CPDs are repaired after exposure to visible light. DNA damage and CPD photo enzymatic repair (PER) is significant for survival in this mite under ambient UVB radiation, but gene expression of CPD photolyase is unaffected by irradiation with UVB and VIS, while UVB-irradiated larvae survival rate decreases as the UVB cumulative dose increases, CPD frequency increased with the UVB cumulative dose) [Murata 2017]
Expression in Tetranychus urticae: gene expression of CPD photolyase is unaffected by irradiation with UVB and VIS [Murata 2017]
Source tissue in Tetranychus urticae: larva [Murata 2017]
Cloning in Tetranychus urticae: Tetranychus urticae has four copies of the CPD photolyase gene (tetur12g04440, tetur12g04460, tetur35g00010 and tetur35g00030), all of which are highly homologous to each other, cloning and quantitative real-time RT-PCR expression analysis [Murata 2017]
Substrates and products in Salmonella enterica subsp. enterica serovar Typhimurium: cyclobutadipyrimidine in DNA -> pyrimidine residues in DNA [Li 1991]
Cofactors in Salmonella enterica subsp. enterica serovar Typhimurium: FADH2 (FADH2 cofactor) [Li 1991]
Activators (+) in Salmonella enterica subsp. enterica serovar Typhimurium: 5,10-methenyltetrahydrofolic acid (cofactor) [Li 1991]
Subunits in Salmonella enterica subsp. enterica serovar Typhimurium: x * 54000, SDS-PAGE [Li 1991]; x * 50932, calculation from nucleotide sequence [Li 1991]
Molecular weight in Salmonella enterica subsp. enterica serovar Typhimurium: 50932 Da (x * 50932, calculation from nucleotide sequence) [Li 1991]; 54000 Da (x * 54000, SDS-PAGE) [Li 1991]
Cloning in Salmonella enterica subsp. enterica serovar Typhimurium: expression in Escherichia coli [Li 1991]
Natural substrates and products in Danio rerio: cyclobutadipyrimidine (in DNA) -> 2 pyrimidine residues (in DNA) [Vechtomova 2020]
Cofactors in Danio rerio: FAD [Vechtomova 2020]
Function in Danio rerio: physiological function (very similar to plant cryptochromes) [Lucas-Lledo 2009]; physiological function (the enzyme repairs DNA damage caused by UV-B radiation by exposure to UV-A/blue light simultaneously or subsequently) [Vechtomova 2020]
Function in Triticum aestivum: physiological function (in plants, CPD photolyase activity is a crucial factor for determining UVB sensitivity) [Teranishi 2013]
Source tissue in Triticum aestivum: leaf [Teranishi 2013]
Post-translational modification in Triticum aestivum: phosphoprotein (the enzyme is phosphorylated. Phosphorylation of CPD photolyase is probably involved in the translocation of the enzyme to organelles) [Teranishi 2013]
Subunits in Triticum aestivum: x * 54000, unphosphorylated enzyme, SDS-PAGE, x * 56000, phosphorylated enzyme, SDS-PAGE [Teranishi 2013]
Molecular weight in Triticum aestivum: 54000 Da (x * 54000, unphosphorylated enzyme, SDS-PAGE, x * 56000, phosphorylated enzyme, SDS-PAGE) [Teranishi 2013]; 56000 Da (x * 54000, unphosphorylated enzyme, SDS-PAGE, x * 56000, phosphorylated enzyme, SDS-PAGE) [Teranishi 2013]
Purification in Triticum aestivum: native enzyme from leaves, purification under dim red light, by UV-damaged DNA affinity batch method and dialysis [Teranishi 2013]
Substrates and products in Glycine max: cyclobutadipyrimidine in DNA -> pyrimidine residues in DNA [Yamamoto 2008]
Cofactors in Glycine max: FAD [Yamamoto 2008]
Subunits in Glycine max: x * 85000, SDS-PAGE [Yamamoto 2008]
Molecular weight in Glycine max: 85000 Da (SDS-PAGE) [Yamamoto 2008]
Thermal stability in Glycine max: 25-45 °C (when CDP photolyase is heat-treated in vitro from 25 to 45°C for 3 min, thymine dimer-binding activity and photoreactivation activity are decreased and FAD is released from the enzyme, on the other hand photoreactivation activity is stable when the enzyme-CDP complex is heat-treated from 25 to 45°C, the enzyme alone is unstable but once it binds to a substrate the enzyme becomes thermostable) [Yamamoto 2008]
Cloning in Glycine max: expressed in a photolyase-deficient Escherichia coli strains NKJ3002 and KY20 [Yamamoto 2008]
Purification in Glycine max: partial purification, glutathione-Sepharose column chromatography [Yamamoto 2008]

Enzyme: EC 4.1.99.3: deoxyribodipyrimidine photo-lyase.
Protein in Homo sapiens: studied in [Sutherland 1981, Werbin 1977a, Sutherland 1974a, Sutherland 1974b, Mueller 2009]
Names used in Homo sapiens: CPD-photolyase [Mueller 2009]; Cry1 [Mueller 2009]; Cry2 [Mueller 2009]
Protein in Trichoderma atroviride: studied in [Berrocal-Tito 2007]; PHR1 (G9PA82) [Vechtomova 2020]
Names used in Trichoderma atroviride: photolyase [Berrocal-Tito 2007]; PHR1 [Berrocal-Tito 2007, Vechtomova 2020]; CPD photolyase [Vechtomova 2020]; cyclobutane pyrimidine dimer photolyase [Vechtomova 2020]; DNA photolyase 1 [Vechtomova 2020]
Protein in Colwellia psychrerythraea: phrB (Q485Z2) (i.e. Vibrio psychroerythus) [Munshi 2017]
Names used in Colwellia psychrerythraea: cold-adapted DNA photolyase [Munshi 2017]; CpPL [Munshi 2017]; DNA photolyase [Munshi 2017]; PhrB [Munshi 2017]
Protein in Cyanidioschyzon merolae: CYME_CMA044C (M1V3I5) [Kavakli 2017]
Names used in Cyanidioschyzon merolae: Cry-DASH [Kavakli 2017]; CRYPTOCHROME DASH [Kavakli 2017]; CYME_CMA044C [Kavakli 2017]; cytochrome DASH [Kavakli 2017]; DNA photolyase [Kavakli 2017]; ssDNA photolyase [Kavakli 2017]
Protein in Neurospora crassa: studied in [Eker 1994]; phr (P27526) [Vechtomova 2020]
Names used in Neurospora crassa: CPD photolyase [Vechtomova 2020]; cyclobutane pyrimidine dimer photolyase [Vechtomova 2020]; DNA photolyase [Vechtomova 2020]; PHR [Vechtomova 2020]
Protein in Xiphophorus couchianus / Xiphophorus maculatus: and F1 interspecies hybrids made by crossing these two parental lines, i.e. Xiphophorus maculatus Jp 163 B × Xiphophorus couchianus [Walter 2014]
Names used in Xiphophorus couchianus / Xiphophorus maculatus: CPD photolyase [Walter 2014]
Protein in Vibrio parahaemolyticus RIMD 2210633: VPA1471 (Q87G46) [Su 2015]
Names used in Vibrio parahaemolyticus RIMD 2210633: CPD photolyase [Su 2015]; deoxyribodipyrimidine photolyase [Su 2015]; PHR [Su 2015]; VPA1471 [Su 2015]
Protein in Methanothermobacter thermautotrophicus: studied in [Kiener 1989, Sancar 1990]; phr (P12769) [Vechtomova 2020]
Names used in Methanothermobacter thermautotrophicus: CPD photolyase [Vechtomova 2020]; cyclobutane pyrimidine dimer photolyase [Vechtomova 2020]; DNA photolyase [Vechtomova 2020]; PHR [Vechtomova 2020]
Protein in Halobacterium salinarum: studied in [Sancar 1990]; phr (Q9HQ46) [Vechtomova 2020]
Names used in Halobacterium salinarum: CPD photolyase [Vechtomova 2020]; cyclobutane pyrimidine dimer photolyase [Vechtomova 2020]; DNA photolyase [Vechtomova 2020]; PHR [Vechtomova 2020]
Protein in Zea mays: studied in [Werbin 1977a]; B4F9R2 [Teranishi 2013]
Names used in Zea mays: CPD photolyase [Teranishi 2013]; cyclobutane pyrimidine dimer photolyase [Teranishi 2013]
Protein in Spinacia oleracea: studied in [Hada 2000a]; Q84JX2 (L. cv. Orai) [Yoshihara 2005]
Names used in Spinacia oleracea: CPD-specific DNA photolyase [Hada 2000a]; cyclobutane pyrimidine dimer-specific DNA photolyase [Hada 2000a]; class II CPD photolyase [Yoshihara 2005]
Protein in Scenedesmus acutus: studied in [Eker 1988, Sancar 1990]
Protein in Acinetobacter sp.: F5ASF3 (gene CL42_09140; UV-resistant strain isolated from high-altitude Andean lakes in Argentinean Puna, gene CL42_09140) [Albarracin 2014]
Names used in Acinetobacter sp.: CPD-class I photolyase [Albarracin 2014]; cyclobutane pyrimidine dimer-class I photolyase [Albarracin 2014]; Ver3Phr [Albarracin 2014]
Protein in Tetranychus urticae: T1KJB2, 107364596 (T1KJB4), 107369917 (T1L328), T1L330 (T1KJB2: tetur12g04440; Tetranychus urticae has four copies of the CPD photolyase gene (tetur12g04440, tetur12g04460, tetur35g00010 and tetur35g00030), all of which are highly homologous to each other; 107364596 (T1KJB4): tetur12g04460; Tetranychus urticae has four copies of the CPD photolyase gene (tetur12g04440, tetur12g04460, tetur35g00010 and tetur35g00030), all of which are highly homologous to each other; 107369917 (T1L328): tetur35g00010; Tetranychus urticae has four copies of the CPD photolyase gene (tetur12g04440, tetur12g04460, tetur35g00010 and tetur35g00030), all of which are highly homologous to each other; T1L330: tetur35g00030; Tetranychus urticae has four copies of the CPD photolyase gene (tetur12g04440, tetur12g04460, tetur35g00010 and tetur35g00030), all of which are highly homologous to each other) [Murata 2017]
Names used in Tetranychus urticae: CPD photolyase [Murata 2017]; tetur12g04440 (locus name) [Murata 2017]; tetur12g04460 (locus name) [Murata 2017]; tetur35g00010 (locus name) [Murata 2017]; tetur35g00030 (locus name) [Murata 2017]
Protein in Salmonella enterica subsp. enterica serovar Typhimurium: studied in [Li 1991, Lucas-Lledo 2009]
Names used in Salmonella enterica subsp. enterica serovar Typhimurium: CPD class I photolyase [Lucas-Lledo 2009]
Protein in Danio rerio: studied in [Lucas-Lledo 2009]; cpdp (Q7SYI9) [Vechtomova 2020]
Names used in Danio rerio: CPD photolyase [Vechtomova 2020]; cyclobutane pyrimidine dimer photolyase [Vechtomova 2020]; DNA photolyase [Vechtomova 2020]; PHR [Vechtomova 2020]
Protein in Triticum aestivum: studied in [Teranishi 2013]
Names used in Triticum aestivum: CPD photolyase [Teranishi 2013]; cyclobutane pyrimidine dimer photolyase [Teranishi 2013]
Protein in Glycine max: phr (B1B538) [Yamamoto 2008]
Names used in Glycine max: CDP photolyase (class II CPD photolyase) [Yamamoto 2008]

References:
[Eker 1988] Eker, A.P.M.; Hessels, J.K.C.; van de Velde, J. Photoreactivating enzyme from the green alga Scenedesmus acutus. Evidence for the presence of two different flavin chromophores (1988), Biochemistry, 27, 1758-1765.
[Sutherland 1981] Sutherland, B.M. Photoreactivating enzymes (1981), The Enzymes, 3rd Ed. (Boyer, P. D. , ed. ), 14, 481-505.
[Werbin 1977a] Werbin, H. DNA photolyase (1977), Photochem. Photobiol., 26, 675-678.
[Sutherland 1974a] Sutherland, B.M.; Runge, P.; Sutherland, J.C. DNA photoreactivating enzyme from placental mammals. Origin and characteristics (1974), Biochemistry, 13, 4710-4715.
[Sutherland 1974b] Sutherland, B.M. Photoreactivating enzyme from human leukocytes (1974), Nature, 248, 109-112.
[Eker 1994] Eker, A.P.M.; Yajima, H.; Yasui, A. DNA photolyase from the fungus Neurospora crassa. Purification, characterization and comparison with other photolyases (1994), Photochem. Photobiol., 60, 125-133.
[Kiener 1989] Kiener, A.; Husain, I.; Sancar, A.; Walsh, C. Purification and properties of Methanobacterium thermoautotrophicum DNA photolyase (1989), J. Biol. Chem., 264, 13880-13887.
[Li 1991] Li, Y.F.; Sancar, A. Cloning, sequencing, expression and characterization of DNA photolyase from Salmonella typhimurium (1991), Nucleic Acids Res., 19, 4885-4890.
[Sancar 1990] Sancar, G.B. DNA photolyases: physical properties, action mechanism, and roles in dark repair (1990), Mutat. Res., 236, 147-160.
[Hada 2000a] Hada, M.; Hino, K.; Buchholz, G.; Goss, J.; Wellmann, E.; Shin, M. Assay of DNA photolyase activity in spinach leaves in relation to cell compartmentation-evidence for lack of DNA photolyase in chloroplasts (2000), Biosci. Biotechnol. Biochem., 64, 1288-1291.
[Yoshihara 2005] Yoshihara, R.; Imaki, T.; Hori, M.; Watanabe, C.; Yamamoto, K.; Takimoto, K. CPD photolyase gene from Spinacia oleracea: repair of UV-damaged DNA and expression in plant organs (2005), J. Radiat. Res., 46, 157-164.
[Berrocal-Tito 2007] Berrocal-Tito, G.M.; Esquivel-Naranjo, E.U.; Horwitz, B.A.; Herrera-Estrella, A. Trichoderma atroviride PHR1, a fungal photolyase responsible for DNA repair, autoregulates its own photoinduction (2007), Eukaryot. Cell, 6, 1682-1692.
[Yamamoto 2008] Yamamoto, A.; Tanbir, N.; Hirouchi, T.; Teranishi, M.; Hidema, J.; Morioka, H.; Yamamoto, K. Temperature-sensitive photoreactivation of cyclobutane thymine dimer in soybean (2008), J. Radiat. Res., 49, 189-196.
[Mueller 2009] Mueller, M.; Carell, T. Structural biology of DNA photolyases and cryptochromes (2009), Curr. Opin. Struct. Biol., 19, 277-285.
[Lucas-Lledo 2009] Lucas-Lledo, J.I.; Lynch, M. Evolution of mutation rates: phylogenomic analysis of the photolyase/cryptochrome family (2009), Mol. Biol. Evol., 26, 1143-1153.
[Albarracin 2014] Albarracin, V.H.; Simon, J.; Pathak, G.P.; Valle, L.; Douki, T.; Cadet, J.; Borsarelli, C.D.; Farias, M.E.; Gaertner, W. First characterisation of a CPD-class I photolyase from a UV-resistant extremophile isolated from high-altitude Andean lakes (2014), Photochem. Photobiol. Sci., 13, 739-750.
[Teranishi 2013] Teranishi, M.; Nakamura, K.; Furukawa, H.; Hidema, J. Identification of a phosphorylation site in cyclobutane pyrimidine dimer photolyase of rice (2013), Plant Physiol. Biochem., 63, 24-29.
[Walter 2014] Walter, D.; Boswell, M.; Volk de Garcia, S.; Walter, S.; Breitenfeldt, E.; Boswell, W.; Walter, R. Characterization and differential expression of CPD and 6-4 DNA photolyases in Xiphophorus species and interspecies hybrids (2014), Comp. Biochem. Physiol. C, 163, 77-85 .
[Murata 2017] Murata, Y.; Osakabe, M. Photo-enzymatic repair of UVB-induced DNA damage in the two-spotted spider mite Tetranychus urticae (2017), Exp. Appl. Acarol., 71, 15-34 .
[Munshi 2017] Munshi, S.; Rajamoorthi, A.; Stanley, R.J. Characterization of a cold-adapted DNA photolyase from C. psychrerythraea 34H (2017), Extremophiles, 21, 919-932 .
[Su 2015] Su, Z.; Lian, G.; Mawatari, K.; Tang, P.; He, S.; Shimohata, T.; Wu, Y.; Yin, W.; Takahashi, A. Identification and Purification of the CPD Photolyase in Vibrio parahaemolyticus RIMD2210633 (2015), Photochem. Photobiol., 91, 1165-1172 .
[Kavakli 2017] Kavakli, I.H.; Baris, I.; Tardu, M.; Guel, S.; Oener, H.; Cal, S.; Bulut, S.; Yarparvar, D.; Berkel, C.; Ustaoglu, P.; Aydin, C. The photolyase/cryptochrome family of proteins as DNA repair enzymes and transcriptional repressors (2017), Photochem. Photobiol., 93, 93-103 .
[Vechtomova 2020] Vechtomova, Y.L.; Telegina, T.A.; Kritsky, M.S. Evolution of proteins of the DNA photolyase/cryptochrome family (2020), Biochemistry, 85, S131-S153.